Dhx58 (MGI:MGI:1931560)
Organism: Mus musculus
Type: Gene Ontology causal activity model

Annotated activities:
- Dhx58 has double-stranded RNA binding [PMID 21703541]
- Dhx58 acts causally upstream of or within response to bacterium [PMID 23012479]
Other statements:
- Dhx58 (located in cytoplasm) [PMID 11735219]